Organism: Homo sapiens
Source: CollecTRI2
Regulator class: transcription cofactor
Content: signed links from curated resources and from text mining of abstracts (ExTRI2); counts in brackets are statements of an increase or a decrease

Activated targets (8):
- MYOG (myogenin): ExTRI2, SIGNOR (4 up, 0 down); PMID 15870273, 27763641, 26902638, 31243342
- ACTN1 (actinin alpha 1): ExTRI2; PMID 21694703
- WNT5A (Wnt family member 5A): ExTRI2; PMID 23716599
- NODAL (nodal growth differentiation factor): ExTRI2; PMID 17210915
- NKX2-5 (NK2 homeobox 5): ExTRI2; PMID 24186978, 26564862
- DEPTOR (DEP domain containing MTOR interacting protein): ExTRI2 (2 up, 0 down); PMID 24458360, 23563706
- BCL2 (BCL2 apoptosis regulator): ExTRI2; PMID 36066968
- SGCA (sarcoglycan alpha): Pavlidis2021; PMID 25091331

Repressed targets (2):
- AKT1 (AKT serine/threonine kinase 1): ExTRI2 (1 up, 1 down); PMID 23563706
- DKK3 (dickkopf Wnt signaling pathway inhibitor 3): ExTRI2 (0 up, 3 down); PMID 37284884

Targets with no sign in the literature, given a positive sign by the database's default rules (4):
- SOX2 (SRY-box transcription factor 2): ExTRI2; PMID 35401817
- NANOG (Nanog homeobox): ExTRI2; PMID 35401817
- DAB1 (DAB adaptor protein 1): ExTRI2; PMID 36849558, 9165350
- KLF4 (KLF transcription factor 4): ExTRI2; PMID 35401817

Regulator: SMARCD3 (SWI/SNF related BAF chromatin remodeling complex subunit D3)
